SPTBN2: innate immunity interactions
Curated in InnateDB. Organism: Homo sapiens.

Ipo13 interacts with SPTBN2 (physical association). two hybrid, PMID 27993670